Pathway figure: Relationship between metabolic reprogramming and drug resistance in breast cancer
Paper: Relationship between metabolic reprogramming and drug resistance in breast cancer. Linlin Lv, et al. Front Oncol. 2022;12:942064. PMC9434120, F1
Possible Homo sapiens genes, matched automatically to the figure's text: LAT, FASN, TG, BCAT2, GAPDH, PSPH, F2, MYC, PFKFB3, CBS, GLS
Possible Mus musculus genes, matched automatically to the figure's text: Lat, fa, Fasn, Tg, Bcat2, Acc, Gapdh, Psph, F2, Myc, Pfkfb3, Cbs, Hk, Gls

Caption: Metabolic pathway in breast cancer cells. Reprogramming of the metabolism, including glucose metabolism, fatty acid synthesis, and amino acid metabolism. TCA, tricarboxylic acid cycle; G-6-P, glucose-6-phosphate; F6P, fructose-6-phosphate; F1,6P, fructose-1,6-bisphosphate; G-3-P, glyceraldehyde 3 phosphate; DHAP, dihydroxyacetone phosphate; 1,3-BPG, 1,3-bisphosphoglycerate, 3-PG, 3-phosphoglycerate; 2-PG, 2-phosphoglycerate; PEP, phosphoenolpyruvate; OAA, oxaloacetate; α-KG, α-ketoglutarate; GLUT, glucose transporter; HK, hexokinase; PKM2, pyruvate kinase isozyme type 2; LDHA, lactate dehydrogenase A; MCT1, monocarboxylate transporter 1; PDK, pyruvate dehydrogenase kinase; PDH, pyruvate dehydrogenase; acetyl-CoA carboxylase; FASN, fatty acid synthase; CPT1, carnitine palmitoyl transferase 1; 3PG, 3-phospho-glycerate; GSH, reduced glutathione; GLU, glutamate; GLUT, glucose transporter; PHGDH, phosphoglycerate dehydrogenase; PSAT1, phosphoserine aminotransferase 1; SLC1A5, solute carrier family 1 member 5; GLS, glutaminase; PSPH, 1-3-phosphoserine phosphatase; BCAAs, branched-chain amino acids; BCAT1, branched-chain amino acid transaminase 1; BCAT2, branched-chain amino acid transaminase 2; BCKA, branched-chain a-keto acid; MCD, malonyl-CoA decarboxylase; ACC, Acetyl-CoA carboxylase; MCT Monocarboxylate transporter.
